Benzene
Bos taurus, Comparative Toxicogenomics Database, MeSH D001554

Benzene results in increased expression of protein:
- IFNB1 (PMID 10319275)
